Organism: Homo sapiens

Regulation collected from pathway and interaction resources:
- FOXP3 (Forkhead box protein P3) regulates transcription of [this gene product] [HTRIdb; PMID 20554955]

Intercellular roles and location: intracellular

Target: OTUD1
Identifier: Q5VV17
Protein name: OTU domain-containing protein 1